TGFBRAP1 (Homo sapiens): relations recorded in Comparative Toxicogenomics Database
This database curates links between chemicals and genes. Its gene-to-gene pairs are inferred by rule, often only because both genes are linked to the same chemical, so the cited papers may not show a direct effect.

TGFBRAP1 has its state changed by AQP7 [PMID 11972053, 32406909]; AQP9 [PMID 11972053, 19341753, 32406909]; AS3MT [PMID 28537708, 32406909]; CTSL [PMID 23968587, 32406909]; GSTO1 [PMID 16930657, 32406909]; PNP [PMID 12928150, 19248796, 32406909]; SLCO1B1 [PMID 16479312, 32406909].
TGFBRAP1 is affected by 17beta-estradiol [PMID 21826169, 23019147]; 2,3,7,8-tetrachlorodibenzodioxine [PMID 21570461, 22298810, 22574217]; aflatoxin B1 [PMID 22100608, 27153756, 30157460]; all-trans-retinoic acid [PMID 33167477]; arsenite(3-) [PMID 32406909]; atrazine [PMID 22378314]; benzo[a]pyrene diol epoxide I [PMID 20018196]; benzo[e]pyrene [PMID 30157460]; bisphenol A [PMID 21786754, 21826169, 25181051]; dicrotophos [PMID 28302478]; methapyrilene [PMID 30157460]; panobinostat [PMID 26733615]; valproic acid [PMID 25979313]; zoledronic acid [PMID 28871336].
TGFBRAP1 is in a complex with G3BP1.